Relations of Homo sapiens FAR1 in HumanCyc, through Pathway Commons
The pairs below are inferred automatically from reactions and complexes. Any citations are for those, not for the pair itself.

FAR1 catalyses a step that follows the step catalysed by ACSBG1 [PMID 15220348]; ACSBG2 [PMID 15220348]; ACSL1 [PMID 10548543, 15220348, 17379924, 17681178]; ACSL3 [PMID 10548543, 15220348, 17379924, 17681178, 28193492]; CPT1A [PMID 9691089, 15220348]; CPT1B [PMID 9344464, 15220348]; CPT1C [PMID 15220348]; CPT2 [PMID 1528846, 15220348]; SLC27A2 [PMID 15220348].
FAR1 catalyses a step that precedes the step catalysed by AACS [PMID 7061490, 12623130, 15220348, 20102333, 23396451]; ABHD14B [PMID 15220348, 31478652]; ACAA1 [PMID 6766863, 11330072, 15220348]; ACAA2 [PMID 15220348, 18371312]; ACAT1 [PMID 5725512, 15220348, 17371050]; ACAT2 [PMID 15220348, 15733928]; ACLY [PMID 1371749, 15220348, 22102020, 22718913, 23932781, 24286864 and 3 more]; ACSBG1 [PMID 10954726, 12975357, 15220348, 16371355]; ACSBG2 [PMID 10954726, 12975357, 15220348, 16371355]; ACSF3 [PMID 15220348, 21846720]; ACSL1 [PMID 10548543, 15220348, 17379924, 17681178]; ACSL3 [PMID 10548543, 11889465, 12525535, 15220348, 17379924, 17681178 and 2 more]; ACSL6 [PMID 10548543, 15220348, 15655248, 17379924, 17681178]; ACSM1 [PMID 10434065, 11470804, 15220348]; ACSM3 [PMID 15220348]; ACSM4 [PMID 15220348]; ACSM5 [PMID 15220348]; ACSM6 [PMID 15220348]; ACSS1 [PMID 15220348]; ACSS2 [PMID 10843999, 15220348]; ACSS3 [PMID 15220348]; ALDH1B1 [PMID 15220348]; ALDH3A1 [PMID 15220348]; ALDH3B1 [PMID 15220348]; ALDH3B2 [PMID 15220348].
FAR1 catalyses a step that precedes the step catalysed by ALDH6A1 [PMID 1527093, 10947204, 15220348]; AWAT1 [PMID 15220348]; AWAT2 [PMID 15220348, 15220349, 15671038, 16106050]; BCKDHA [PMID 2365818, 3718468, 9621512, 15220348]; BCKDHB [PMID 2365818, 3718468, 9621512, 15220348]; CPT1A [PMID 9691089, 15220348]; CPT1B [PMID 9344464, 15220348]; CPT1C [PMID 15220348]; CPT2 [PMID 1528846, 15220348]; DBT [PMID 2365818, 3718468, 9621512, 15220348]; DHTKD1 [PMID 15220348, 23141293]; DLD [PMID 2365818, 3718468, 9621512, 15220348]; HADHB [PMID 7639525, 15220348]; SCP2 [PMID 10706581, 15220348]; SLC27A2 [PMID 10198260, 10479480, 10749848, 11980911, 15220348, 21683154 and 1 more]; SLC27A4 [PMID 15220348, 15653672]; SLC27A5 [PMID 10479480, 10749848, 11980911, 15220348].